Biphasic Continuous Esterification of Choline Chloride‐Based Deep Eutectic Solvents using ICHEM Technology: A Step toward New Hydrotropes with Potential Anticorrosive Properties
PMC12444739
